AARS1 mediates lactylation of YAP1 and TEAD1, promoting activation of Hippo signaling (Human).
Organism: Homo sapiens
Type: Gene Ontology causal activity model
Gene products: AARS1, TEAD1, YAP1

Activities:
1. peptide lactyltransferase (ATP-dependent) activity, enabled by AARS1 [direct assay: PMID 38512451]
   input: TEAD1 [PMID 38512451]; YAP1 [PMID 38512451]
   occurs in: nucleus [PMID 38512451]
   part of: positive regulation of hippo signaling [PMID 38512451]
   directly positively regulates (+) step 2 (YAP1 transcription coregulator activity) [direct assay: PMID 38512451]; step 3 (TEAD1 DNA-binding transcription factor activity) [direct assay: PMID 38512451]
2. transcription coregulator activity, enabled by YAP1 [direct assay: PMID 18158288]
   input: TEAD1 [PMID 18579750]
   occurs in: nucleus [PMID 17974916, PMID 18158288]
   part of: hippo signaling [PMID 18158288, PMID 35429439]
   directly positively regulates (+) step 3 (TEAD1 DNA-binding transcription factor activity) [direct assay: PMID 18158288]
3. DNA-binding transcription factor activity, enabled by TEAD1 [direct assay: PMID 18579750, PMID 19324877]
   occurs in: nucleus [PMID 38512451]
   part of: hippo signaling [PMID 18579750, PMID 19324877]